# PLCG2 (phospholipase C gamma 2)

Organism: Homo sapiens
Source: PhosphoSitePlus regulatory sites

Modified sites with a known effect (6):
- Y753 phosphorylation: ERDINSLyDVSRMYV | function: molecular association, regulation; enzymatic activity, induced | protein binding: LYN (induced) | note: intramolecular tyrosine-phosphorylation and Rac mediated activation | PMID 12780340; 15184383; 30344948
- Y759 phosphorylation: LYDVSRMyVDPSEIN | function: molecular association, regulation; enzymatic activity, induced | protein binding: LYN (induced) | PMID 12780340; 15184383; 30344948; 32184360; 34607960
- T1045 phosphorylation: LQPESMRtEKYDPMP | process: signaling pathway regulation | note: B cell receptor signaling | PMID 22759789
- S1164 phosphorylation: AVKSGFRsVPLKNGY | domain C2 | process: signaling pathway regulation | note: B cell receptor signaling | PMID 22759789
- Y1197 phosphorylation: LESEEELySSCRQLR | function: enzymatic activity, induced | note: intramolecular tyrosine-phosphorylation and Rac mediated activation | PMID 30344948
- Y1217 phosphorylation: LNNQLFLyDTHQNLR | function: enzymatic activity, induced | process: signaling pathway regulation | note: regulates  B cell receptor (BCR) signaling; intramolecular tyrosine-phosphorylation and Rac mediated activation | PMID 30344948; 35639855

Protein type: Carbohydrate Metabolism - inositol phosphate; EC 3.1.4.11; Motility/polarity/chemotaxis; Phospholipase
UniProt: P16885
